MNXR204038: reaction in the MetaNetX namespace

Reaction: 5-methyltetrahydrofolic acid [side 1] + H2O [side 2] = 5-methyltetrahydrofolic acid [side 2] + H2O [side 1]
Mass and charge balanced. Transport between compartments.
Compounds:
- 5-methyltetrahydrofolic acid (MNXM1363962; chebi:15641), C20H25N7O6, charge 0, SMILES CN1C2=C(N=C(N)NC2=O)NCC1CNC1=CC=C(C(=O)N[C@@H](CCC(=O)O)C(=O)O)C=C1
- H2O (WATER; mnx:WATER), H2O, charge 0, SMILES [H]O[H]

The same reaction in each source database:
- VMH 5MTHFt2: Water [cytosol] + 5-Methyltetrahydrofolate [extracellular] => Water [extracellular] + 5-Methyltetrahydrofolate [cytosol]
